Biological networks generated for combination of 11 differential proteins
The Comparatively Proteomic Analysis in Response to Cold Stress in Cassava Plantlets. Feifei An, et al. Plant Mol Biol Report. 2016;34(6):1095-1110. PMC5099363, F10

Biological networks generated for combination of 11 differential proteins. Differential proteins including ATP synthase subunit beta, RCA, Rubisco, phosphoglycerate kinase, APX, CDSP32, peroxiredoxin, chaperone, heat shock protein, glutathione transferase, and 14-3-3 were used to generate a protein-protein interaction network through Pathway Studio analysis. Regulation is marked as an arrow with R, chemical reaction as an arrow with C, and binding as an arrow without any marks. Blue arrows indicate down-regulated expression, and read indicates up-regulated expression (Color figure online)
